afimoxifene
Pelophylax nigromaculatus, Comparative Toxicogenomics Database, MeSH C016601

Effects on cell and tissue processes:
- afimoxifene results in increased negative regulation of neuronal action potential, in Sciatic Nerve (PMID 28955742)
- afimoxifene results in decreased neuronal action potential propagation, in Sciatic Nerve (PMID 28955742)
